Pathway figure: Significant enrichment DEGs and DAMs related to phenylpropanoid biosynthesis pathways in F
Paper: Comparative Transcriptome and Metabolome Analyses Provide New Insights into the Molecular Mechanisms Underlying Taproot Development and Bioactive Compound Biosynthesis in Ficus hirta vahl. Meiqiong Tang, et al. Genes (Basel). 2025 Jul;16(7). PMC12294288, F6

Caption: Significant enrichment DEGs and DAMs related to phenylpropanoid biosynthesis pathways in F. hirta taproot. (A) The pathway of phenylpropanoid biosynthesis. (B) Expression profile of DEGs/DAMs related to phenylpropanoid metabolism. Red/green words represent DAMs identified from the integrated analysis results of transcriptome and metabolome; red: up-regulated; green: down-regulated; PAL, phenylalanine ammonia lyase; C4H, cinnamic acid 4-hydroxylase; CAOMT, caffeic acid 3-O-methyltransferase; PER, peroxidase; 4CL, 4-coumarate CoA ligase; HCT, shikimate O-hydroxycinnamoyltransferase; SHT, spermidine hydroxycinnamoyl transferase; CAD, cinnamyl alcohol dehydrogenase; MDA, mannitol dehydrogenase; CHI, chalcone isomerase; CHS, chalcone synthase; F3’H, flavonoid 3′-monooxygenase; DFR, dihydroflavonol reductase; F3H, flavanone3-hydroxylase; FLS, flavonol synthase; ANR, anthocyanidin reductase
